The 14-3-3 protein (14-3-3) Family (TC 8.A.98)

Transporter Classification Database family. Class 8: Accessory Factors Involved in Transport; subclass 8.A: Auxiliary transport proteins. 12 transport systems.

8.A.98.1.1  The dimeric fly 14-3-3zeta protein of 248 aas modulates as a negative regulator to control the activity of the Slowpoke calcium-dependent potassium channel (dSlo) by interacting with the dSlo binding protein, Slob (Zhou et al. 2003).
Example: 14.3.3zeta of Drosophila melanogaster (Fruit fly)
Protein: 14-3-3zeta (P29310) - 14-3-3 protein zeta - Drosophila melanogaster (Fruit fly) - Cytoplasm

8.A.98.1.2  14-3-3zeta/delta protein of 245 aas, an adapter protein implicated in the regulation of a large number of signaling systems and transport proteins. It binds to its partners, often by recognition of a phosphoserine or phosphothreonine motif. Binding generally results in the modulation of the activity of the target partner protein (Tsuruta et al. 2004; Gu et al. 2006).
Example: 14-3-3 of Homo sapiens
Protein: YWHAZ (P63104) - 14-3-3 protein zeta/delta - Homo sapiens (Human) - Cytoplasm
Structures: 1IB1, 1QJA, 1QJB, 2C1J, 2C1N, 2O02, 2WH0, 3CU8, 3NKX, 3RDH, 4BG6, 4FJ3, 4HKC, 4IHL, 4N7G, 4N7Y, 4N84, 4WRQ, 4ZDR, 5D2D, 5D3F, 5EWZ, 5EXA, 5J31, 5JM4, 5M35, 5M36, 5M37, 5NAS, 5ULO, 5WXN, 5XY9, 6EF5, 6EJL, 6EWW, 6F08, 6F09, 6FN9, 6FNA, 6FNB, 6FNC, 6Q0K, 6RLZ, 6U2H

8.A.98.1.3  14-3-3 protein of 262 aas.
Example: 14-3-3 of Plasmodium falciparum
Protein: 14-3-3I (C0H4V6) - 14-3-3 protein I - Plasmodium falciparum (isolate 3D7)

8.A.98.1.4  14-3-3ε protein of 169 aas
Example: 14-3-3ε of Tetrahymena thermophila
Protein: TTHERM_00075440 (Q23GC1) - 14-3-3 family epsilon domain protein - Tetrahymena thermophila (strain SB210)

8.A.98.1.5  Uncharacterized protein of 212 aas.
Example: UP of Ascaris suum (Pig roundworm) (Ascaris lumbricoides)
Protein: U1LZE8 - Uncharacterized protein - Ascaris suum (Pig roundworm)

8.A.98.1.6  14-3-3 protein of 363 aas.
Example: 14-3-3 protein of Glarea lozoyensis
Protein: S3D9Y7 - 14-3-3 protein - Glarea lozoyensis (strain ATCC 20868 / MF5171) - 1 TMS

8.A.98.1.7  14-3-3 homologue of 233 aas.
Example: 14-3-3 of Reticulomyxa filosa
Protein: X6M894 - Uncharacterized protein - Reticulomyxa filosa

8.A.98.1.8  14-3-3 protein, GF14λ, ATF1, RCI2, of 248 aas
Example: 14-3-3 protein of Arabidopsis thaliana
Protein: GRF6 (P48349) - 14-3-3-like protein G-BOX factor 14 lambda - Arabidopsis thaliana (Mouse-ear cress) - Nucleus

8.A.98.1.9  14-3-3 theta (YWHAQ) of 245 aas and 0 TMSs. It is an adapter protein implicated in the regulation of several general and specialized signaling pathways. It binds to a large number of partners, usually by recognition of a phosphoserine or phosphothreonine motif. Binding generally results in the modulation of the activity of the binding partner (Asih et al. 2022).
Example: YWHAQ of Homo sapiens
Protein: YWHAQ (P27348) - 14-3-3 protein theta - Homo sapiens (Human) - Cytoplasm

8.A.98.1.10  14-3-3 protein epsilon , 14-3-3ε, of 255 aas and 0 TMSs. It positively regulates phosphorylated protein HSF1 (Q00613; 529 aas, 0 TMSs) nuclear export to the cytoplasm (Wang et al. 2003). A mitochondrial stress-specific form of HSF1 (heat shock factor 1) protects against age-related proteostasis collapse (Williams et al. 2020).
Example: 14-3-3ε adaptor protein of Homo sapiens
Protein: YWHAE (P62258) - 14-3-3 protein epsilon - Homo sapiens (Human) - Nucleus

8.A.98.1.11  14-3-3 protein gamma, 14-3-3γ or YWHAG, of 247 aas and 0 TMSs. It is an adapter protein implicated in the regulation of a large spectrum of both general and specialized signaling pathways. It binds to a large number of partners, usually by recognition of a phosphoserine or phosphothreonine motif. Binding generally results in the modulation of the activity of the binding partner (Jin et al. 2006). The 14-3-3gamma isoform binds to and regulates the localization of endoplasmic reticulum (ER) membrane protein TMCC3 for the reticular network of the ER (Suhda et al. 2023).
Example: 14-3-3γ of Homo sapiens
Substrates: protein
Protein: YWHAG (P61981) - 14-3-3 protein gamma - Homo sapiens (Human) - Cytoplasm

8.A.98.2.1  Uncharacterized protein of 294 aas and 1 N-terminal TMS.
Example: UP of Streptococcus iniae
Protein: V4QS44 - Membrane protein - Streptococcus iniae IUSA1 - 1 TMS